Ortholog: heme transport system ATP-binding protein
KEGG ortholog K25115
Symbol: htsC
EC: 7.6.2.5

## Functional classification
* KEGG Orthology (KO) > Brite Hierarchies > Protein families: signaling and cellular processes > Transporters
* Enzymes > 7. Translocases > 7.6  Catalysing the translocation of other compounds > 7.6.2  Linked to the hydrolysis of a nucleoside triphosphate > 7.6.2.5  ABC-type heme transporter
* Transporters > ABC transporters, prokaryotic type > Metallic cation, iron-siderophore and vitamin B12 transporters > Heme transporter

## Cross-references
* COG: COG1120
* GO: 0015439
* TC: 3.A.1.14

## References
* Lei B et al. Identification and characterization of HtsA, a second heme-binding protein made by Streptococcus pyogenes. Infect Immun 71:5962-9 (2003) doi:10.1128/IAI.71.10.5962-5969.2003
